Reaction: Dehydroabietic acid + PTP1B <-> Enzyme-inhibitor complex (SABIO-RK)

Homo sapiens: protein-tyrosine-phosphatase (EC 3.1.3.48), PTPN1 (P18031). Source: Abietane-Type Diterpenoids Inhibit Protein Tyrosine Phosphatases by Stabilizing an Inactive Enzyme Conformation (PMID 30169954).
  - Dehydroabietic acid + PTP1B => Enzyme-inhibitor complex